Protein: TGFBR3 (transforming growth factor beta receptor 3)
Species: Homo sapiens
Database: PhosphoSitePlus regulatory sites
Protein type: Membrane protein, integral
UniProt: Q03167

Modified sites with a known effect (2):
- S831 phosphorylation: SPPASENsSAAHSIG | function: molecular association, regulation | protein binding: TRAF6 (induced) | PMID 22427868
- T843 phosphorylation: SIGSTQStPCSSSST | function: molecular association, regulation; receptor internalization, altered; intracellular localization | protein binding: ARRB1 (induced) | PMID 12958365
